Nitrofurantoin
Cricetulus griseus, Comparative Toxicogenomics Database, MeSH D009582

Interactions in context:
- POR protein results in increased metabolism of Nitrofurantoin (PMID 18206659)
